Participants:
- 1-hexadecanoyl-2-(10-hydroperoxy-8E-octadecenoyl)-sn-glycero-3-phosphocholine [1-palmitoyl-2-(10-hydroperoxy-8E-octadecenoyl)-sn-glycero-3-phosphocholine]: CHEBI:77749; formula C42H82NO10P, charge 0; SMILES CCCCCCCCCCCCCCCC(=O)OC[C@H](COP(=O)([O-])OCC[N+](C)(C)C)OC(=O)CCCCCC/C=C/C(CCCCCCCC)OO
- H2O [water]: CHEBI:15377; formula H2O, charge 0; SMILES O
- 10-hydroperoxy-(8E)-octadecenoate [10-hydroperoxy-8E-octadecenoate]: CHEBI:77755; formula C18H33O4, charge -1; SMILES CCCCCCCCC(/C=C/CCCCCCC(=O)[O-])OO
- 1-hexadecanoyl-sn-glycero-3-phosphocholine: CHEBI:72998; formula C24H50NO7P, charge 0; SMILES CCCCCCCCCCCCCCCC(=O)OC[C@@H](O)COP(=O)([O-])OCC[N+](C)(C)C
- H(+) [hydron]: CHEBI:15378; formula H, charge 1; SMILES [H+]
Reaction SMILES (left to right): [H][C@@](COC(=O)CCCCCCCCCCCCCCC)(COP(=O)([O-])OCC[N+](C)(C)C)OC(=O)CCCCCC/C=C/C(CCCCCCCC)OO.[H]O[H]>>CCCCCCCCC(/C=C/CCCCCCC(=O)[O-])OO.CCCCCCCCCCCCCCCC(=O)OC[C@@H](O)COP(=O)([O-])OCC[N+](C)(C)C.[H+]
Status: approved, chemically balanced.

Enzymes curated in Swiss-Prot (5 proteins, 5 organisms):
- Homo sapiens (Human): PLA2G7, Platelet-activating factor acetylhydrolase (Q13093; physiological direction left-to-right; experimental; PMID:17090529)
- Bos taurus (Bovine): PLA2G7, Platelet-activating factor acetylhydrolase (Q28017; physiological direction left-to-right; by similarity)
- Canis lupus familiaris (Dog) (Canis familiaris): PLA2G7, Platelet-activating factor acetylhydrolase (Q28262; physiological direction left-to-right; by similarity)
- Cavia porcellus (Guinea pig): PLA2G7, Platelet-activating factor acetylhydrolase (P70683; physiological direction left-to-right; by similarity)
- Mus musculus (Mouse): Pla2g7, Platelet-activating factor acetylhydrolase (Q60963; physiological direction left-to-right; by similarity)

Literature: PMID:17090529

These participants make up RHEA:41155: 1-hexadecanoyl-2-(10-hydroperoxy-8E-octadecenoyl)-sn-glycero-3-phosphocholine + H2O = 10-hydroperoxy-(8E)-octadecenoate + 1-hexadecanoyl-sn-glycero-3-phosphocholine + H(+)
